digitoxigenin biosynthesis

Organisms with evidence: Digitalis purpurea, Digitalis lanata, Digitalis
Source: PlantCyc 17.0

Reaction steps:
1. progesterone + NADPH + H+ => 5β-pregnan-3,20 dione + NADP+ (EC 1.3.1.3; RXN-9726)
   enzyme: progesterone 5β-reductase [Arabidopsis thaliana], encoded by VEP1 (AT4G24220); evidence: PMID 19166903, 20598327, 11917087. Note: VEP1 is a member of the short-chain dehydrogenase / reductase family of enzymes. A purified recombinant version of the protein can catalyze the stereo-specific reduction of progesterone, though this is not expected to be a substrate for the enzyme in vivo in Arabidopsis thaliana col plants. It can also act on several additional Δ-4,5-steroids that have a 3-oxo group, including androst-4-ene-3,17-dione, 21-acetyl cortexone, cortisone and canarigenone. Furthermore, it is active against a number of smaller molecules including cyclohex-2-enone, but-1-en-3-one, and ethyl propenoate. This suggests that an activated carbon-carbon double bond is an important determinant of VEP1 substrate preference and that VPE1 may play a broader role as an enone reductase. To date, the biological substrates of VEP1 are not known, though there is some speculation that VEP1 may participate in the formation of 5β-configured phytoecdysteroids because these compounds have been found in Arabidopsis. Interestingly, mutants with defects in VEP1 expression have abnormal leaf venation patterns. Based on gel filtration assays and native PAGE, VEP1 had an apparent molecular weight of 110 kD, suggesting that it forms a homodimer. However, this has not been confirmed experimentally.
   enzyme: progesterone 5β- reductase [Digitalis lanata], encoded by 5β-POR; evidence: PMID 16386278. Note: A cDNA clone was isolated from leaves of Digitalis lanata. The cDNA encodes a progesterone 5β-POR The recombinant protein was expressed in E.coli, yielded an enzymatically active protein catalyzing the substrate progesterone to form 5β-pregnan-3,20 dione the 5α-dihydroprogesterone isomer was not formed.
2. H+ + 5β-pregnan-3,20 dione + NADPH <=> 3β-hydroxy-5β-pregnane-20-one + NADP+ (EC 1.1.1.277; 1.1.1.277-RXN)
   no enzyme is linked to this step in the database
3. 3β-hydroxy-5β-pregnane-20-one + a reduced [NADPH-hemoprotein reductase] + dioxygen => 5β-pregnane-3β,14β-diol-20-one + an oxidized [NADPH-hemoprotein reductase] + H2O (EC 1.14.14; RXN-20955)
   no enzyme is linked to this step in the database
4. 5β-pregnane-3β,14β-diol-20-one + a reduced [NADPH-hemoprotein reductase] + dioxygen => 3β,14β,21-trihydroxy-5β-pregnane-20-one + an oxidized [NADPH-hemoprotein reductase] + H2O (EC 1.14.14; RXN-20956)
   no enzyme is linked to this step in the database
5. malonyl-CoA + 3β,14β,21-trihydroxy-5β-pregnane-20-one => 3β,14β-dihydroxy-5β-pregnane-20-one-21-O-malonylhemiester + coenzyme A (EC 2.3.1; RXN-20960)
   no enzyme is linked to this step in the database
6. 3β,14β-dihydroxy-5β-pregnane-20-one-21-O-malonylhemiester + H+ => (20,21)-dihydro-20-hydroxydigitoxigenin + CO2 (RXN-20957; spontaneous)
7. (20,21)-dihydro-20-hydroxydigitoxigenin => digitoxigenin + H2O (RXN-20958; spontaneous)
8. digitoxigenin + a reduced [NADPH-hemoprotein reductase] + dioxygen => gitoxigenin + an oxidized [NADPH-hemoprotein reductase] + H2O (EC 1.14.14; RXN-20962)
   no enzyme is linked to this step in the database
9. H+ + NADPH + progesterone => NADP+ + 5α-dihydroprogesterone (EC 1.3.1.22; PROGESTERONE-5-ALPHA-REDUCTASE-RXN)
   enzyme: 5α-progesterone reductase [Digitalis lanata], encoded by 5α-POR. Note: An enzyme that catalyzed the reduction of 5α-dihydroprogesterone to progesterone was isolated and characterized from cell cultures of Digitalis lanata. It is located in endoplasmic reticulum. This enzyme requires NADPH as a reducing co-substrate.
10. H+ + 5α-dihydroprogesterone + NADPH <=> 3β-hydroxy-5α-pregnane-20-one + NADP+ (EC 1.1.1.278; 1.1.1.278-RXN)
   enzyme: NADPH:3α-hydroxysteroid 5α-oxidoreductase [Digitalis lanata], gene not recorded. Note: An enzyme was detected in the microsomes of Digitalis lanata cell cultures. The enzyme was shown to catalyze the reaction that converted 5α-dihydroprogesterone to 3β-hydroxy-5α-pregnane-20-one. Both NADPH and NADH served as reduction equivalents.

Genes (3): VEP1, 5β-POR, 5α-POR

Identifier: PWY-6032
Pathway class: Sterol Biosynthesis
References: PMID 17184799

Summary:
Digitalis, a member of the Plantaginaceae, comprises several therapeutic species, Plants of the genus Digitalis produce cardiac glycosides [PMID 17184799]. Cardenolides represent products of pharmaceutical value and possess a very complex basic skeleton of genin. It is widely accepted that the biosynthesis of cardenolides is connected to morphological differentiation, because the cardenolide content could be increased in the tissue after onset of differentiation,. Digitalis cardenolides are characterized by a steroid nucleus with rings connected cis-trans-cis' it has a 14beta-hydroxy group and an unsaturated five membered lactone ring is subsitituted at C-17beta.
